Phosphatidylinositol 4,5-Diphosphate
Mus musculus, Comparative Toxicogenomics Database, MeSH D019269

Phosphatidylinositol 4,5-Diphosphate results in increased activity of protein:
- Trpm4 (PMID 17188667)
- Trpm7 (PMID 30770447)

Phosphatidylinositol 4,5-Diphosphate binds to protein:
- Capn2 (PMID 16809781)

Interactions in context:
- Phosphatidylinositol 4,5-Diphosphate results in increased activity of [KCNJ11 protein binds to ABCC9 protein] (PMID 28842488)
- Phosphatidylinositol 4,5-Diphosphate affects the reaction [EGF protein results in increased activity of CAPN2 protein] (PMID 16809781)
- FAS gene mutant form results in decreased hydrolysis of Phosphatidylinositol 4,5-Diphosphate (PMID 2545777)
- 1-(2-methylbenzoxazol-6-yl)-3-(1,5)naphthyridin-4-yl urea inhibits the reaction [HCRT protein modified form results in decreased abundance of Phosphatidylinositol 4,5-Diphosphate] (PMID 27071101)
- HCRT protein modified form results in decreased abundance of Phosphatidylinositol 4,5-Diphosphate (PMID 27071101)
- KCNJ11 protein mutant form results in increased susceptibility to Phosphatidylinositol 4,5-Diphosphate (PMID 28842488)

Effects on cell and tissue processes:
- Phosphatidylinositol 4,5-Diphosphate affects cell cycle, in Erythroid Cells, Cell Line, Tumor (PMID 11463365)
- [Phosphatidylinositol 4,5-Diphosphate results in increased activity of TRPM7 protein] which results in increased positive regulation of cation channel activity, in Cell-Free System (PMID 30770447)
